Curated chemical-gene interactions, Comparative Toxicogenomics Database (part 5 of 22)
Organism: Rattus norvegicus

- [the compound deficiency co-treated with Blood Glucose deficiency co-treated with Particulate Matter] results in increased expression of DERL3 mRNA (PMID 33729688)
- [the compound deficiency co-treated with Blood Glucose deficiency co-treated with Particulate Matter] results in decreased expression of DGKB mRNA (PMID 33729688)
- DHPS protein results in decreased susceptibility to [the compound deficiency co-treated with Glucose deficiency] (PMID 21124846)
- [the compound deficiency co-treated with Blood Glucose deficiency co-treated with Particulate Matter] results in increased expression of DHRS9 mRNA (PMID 33729688)
- [dan-shen root extract co-treated with Andrographis paniculata extract] inhibits the reaction [[the compound deficiency co-treated with Blood Glucose deficiency co-treated with Particulate Matter] results in decreased expression of DHX58 mRNA] (PMID 33729688)
- [the compound deficiency co-treated with Blood Glucose deficiency co-treated with Particulate Matter] results in decreased expression of DHX58 mRNA (PMID 33729688)
- [dan-shen root extract co-treated with Andrographis paniculata extract] inhibits the reaction [[the compound deficiency co-treated with Blood Glucose deficiency co-treated with Particulate Matter] results in decreased expression of DIAPH3 mRNA] (PMID 33729688)
- [the compound deficiency co-treated with Blood Glucose deficiency co-treated with Particulate Matter] results in decreased expression of DIAPH3 mRNA (PMID 33729688)
- diphenyleneiodonium inhibits the reaction [the compound deficiency results in increased activity of DIO2 protein] (PMID 17615150)
- the compound deficiency results in decreased degradation of and results in increased activity of DIO2 protein (PMID 17615150)
- [the compound deficiency co-treated with Blood Glucose deficiency co-treated with Particulate Matter] results in decreased expression of DKK3 mRNA (PMID 33729688)
- DLD protein results in increased abundance of the compound (PMID 1454754)
- Hydrogen Peroxide promotes the reaction [DLD protein results in increased abundance of the compound] (PMID 1454754)
- [the compound deficiency co-treated with Blood Glucose deficiency co-treated with Particulate Matter] results in decreased expression of DLG2 mRNA (PMID 33729688)
- ifenprodil inhibits the reaction [[the compound deficiency co-treated with Carbon Dioxide] results in increased expression of DLG3 protein] (PMID 24718106)
- Lovastatin inhibits the reaction [[the compound deficiency co-treated with Carbon Dioxide] results in increased expression of DLG3 protein] (PMID 24718106)
- [the compound deficiency co-treated with Carbon Dioxide] results in increased expression of DLG3 protein (PMID 24718106)
- [dan-shen root extract co-treated with Andrographis paniculata extract] inhibits the reaction [[the compound deficiency co-treated with Blood Glucose deficiency co-treated with Particulate Matter] results in decreased expression of DLGAP5 mRNA] (PMID 33729688)
- [the compound deficiency co-treated with Blood Glucose deficiency co-treated with Particulate Matter] results in decreased expression of DLGAP5 mRNA (PMID 33729688)
- [the compound deficiency co-treated with Blood Glucose deficiency co-treated with Particulate Matter] results in decreased expression of DNER mRNA (PMID 33729688)
- dorsomorphin inhibits the reaction [sappanone A inhibits the reaction [[the compound deficiency co-treated with the compound] results in increased expression of DNM1L protein]] (PMID 34358556)
- [[the compound deficiency co-treated with Blood Glucose deficiency] results in increased susceptibility to 6-(5-((cyclopropylamino)carbonyl)-3-fluoro-2-methylphenyl)-N-(2,2-dimethylprpyl)-3-pyridinecarboxamide] which results in decreased expression of DNM1L protein (PMID 26116440)
- [[the compound deficiency co-treated with Blood Glucose deficiency] results in increased susceptibility to SB 239063] which results in decreased expression of DNM1L protein (PMID 26116440)
- [the compound deficiency co-treated with Glucose deficiency] results in increased phosphorylation of DNM1L protein (PMID 36806343)
- [the compound deficiency co-treated with the compound] results in increased expression of DNM1L protein (PMID 34358556)
- qishen yiqi inhibits the reaction [[the compound deficiency co-treated with Glucose deficiency] results in increased phosphorylation of DNM1L protein] (PMID 36806343)
- Ru 360 inhibits the reaction [the compound deficiency results in increased expression of DNM1L protein] (PMID 25911325)
- sappanone A inhibits the reaction [[the compound deficiency co-treated with the compound] results in increased expression of DNM1L protein] (PMID 34358556)
- Sevoflurane inhibits the reaction [the compound deficiency results in increased expression of DNM1L protein] (PMID 27684054)
- [the compound deficiency co-treated with Blood Glucose deficiency co-treated with Particulate Matter] results in increased expression of DRD1 mRNA (PMID 33729688)
- [dan-shen root extract co-treated with Andrographis paniculata extract] inhibits the reaction [[the compound deficiency co-treated with Blood Glucose deficiency co-treated with Particulate Matter] results in decreased expression of DTX3L mRNA] (PMID 33729688)
- [the compound deficiency co-treated with Blood Glucose deficiency co-treated with Particulate Matter] results in decreased expression of DTX3L mRNA (PMID 33729688)
- SB 203580 inhibits the reaction [the compound deficiency results in increased expression of DUSP1 mRNA] (PMID 11577072)
- [the compound deficiency co-treated with Blood Glucose deficiency co-treated with Particulate Matter] results in increased expression of DUSP6 mRNA (PMID 33729688)
- [the compound deficiency co-treated with Blood Glucose deficiency co-treated with Particulate Matter] results in increased expression of ECEL1 mRNA (PMID 33729688)
- Quercetin inhibits the reaction [the compound deficiency results in decreased expression of ECHDC1 mRNA] (PMID 26476374)
- [the compound deficiency co-treated with Blood Glucose deficiency co-treated with Particulate Matter] results in decreased expression of ECM2 mRNA (PMID 33729688)
- [the compound deficiency co-treated with Blood Glucose deficiency co-treated with Particulate Matter] results in increased expression of EDIL3 mRNA (PMID 33729688)
- MMP2 protein affects the susceptibility to [EDN1 protein co-treated with the compound deficiency] (PMID 16980344)
- natakalim inhibits the reaction [the compound deficiency results in increased expression of EDN1 mRNA] (PMID 22860425)
- the compound deficiency promotes the reaction [chromium mesoporphyrin results in increased expression of EDN1 protein] (PMID 12969895)
- [Ozone co-treated with the compound] inhibits the reaction [[Desoxycorticosterone Acetate co-treated with Sodium Chloride] results in increased expression of EDN1 mRNA] (PMID 26550192)
- [Ozone co-treated with the compound] inhibits the reaction [[Desoxycorticosterone Acetate co-treated with Sodium Chloride] results in increased expression of EDN1 protein] (PMID 26550192)
- tanshinone inhibits the reaction [the compound deficiency results in increased expression of EDN1 protein] (PMID 28985491)
- 4-chlorobenzyltetrahydroberberine inhibits the reaction [the compound deficiency results in increased expression of EDNRA mRNA] (PMID 23270704)
- 4-chlorobenzyltetrahydroberberine inhibits the reaction [the compound deficiency results in increased expression of EDNRA protein] (PMID 23270704)
- acetovanillone inhibits the reaction [the compound deficiency results in increased expression of EDNRA mRNA] (PMID 23270704)
- acetovanillone inhibits the reaction [the compound deficiency results in increased expression of EDNRA protein] (PMID 23270704)
- [the compound deficiency co-treated with Blood Glucose deficiency co-treated with Particulate Matter] results in increased expression of EDNRA mRNA (PMID 33729688)
- [Ozone co-treated with the compound] inhibits the reaction [[Desoxycorticosterone Acetate co-treated with Sodium Chloride] results in increased expression of EDNRA mRNA] (PMID 26550192)
- tanshinone inhibits the reaction [the compound deficiency results in increased expression of EDNRA protein] (PMID 28985491)
- [the compound deficiency co-treated with Blood Glucose deficiency co-treated with Particulate Matter] results in increased expression of EDNRB mRNA (PMID 33729688)
- [Ozone co-treated with the compound] inhibits the reaction [[Desoxycorticosterone Acetate co-treated with Sodium Chloride] results in decreased expression of EDNRB mRNA] (PMID 26550192)
- tanshinone inhibits the reaction [the compound deficiency results in decreased expression of EDNRB protein] (PMID 28985491)
- EEF1A1 protein results in decreased susceptibility to [the compound deficiency co-treated with Glucose deficiency] (PMID 21124846)
- [the compound deficiency co-treated with Blood Glucose deficiency co-treated with Particulate Matter] results in increased expression of EFHD2 mRNA (PMID 33729688)
- [the compound deficiency co-treated with Blood Glucose deficiency co-treated with Particulate Matter] results in decreased expression of EFNB3 mRNA (PMID 33729688)
- [dan-shen root extract co-treated with Andrographis paniculata extract] inhibits the reaction [[the compound deficiency co-treated with Blood Glucose deficiency co-treated with Particulate Matter] results in decreased expression of EGFL6 mRNA] (PMID 33729688)
- [the compound deficiency co-treated with Blood Glucose deficiency co-treated with Particulate Matter] results in decreased expression of EGFL6 mRNA (PMID 33729688)
- 15-deoxy-delta(12,14)-prostaglandin J2 inhibits the reaction [the compound deficiency results in increased expression of and results in increased activity of EGR1 protein] (PMID 12468449)
- 15-deoxy-delta(12,14)-prostaglandin J2 inhibits the reaction [the compound deficiency results in increased expression of EGR1 mRNA] (PMID 12468449)
- the compound deficiency results in increased expression of and results in increased activity of EGR1 protein (PMID 12468449)
- Troglitazone inhibits the reaction [the compound deficiency results in increased expression of and results in increased activity of EGR1 protein] (PMID 12468449)
- Troglitazone inhibits the reaction [the compound deficiency results in increased expression of EGR1 mRNA] (PMID 12468449)
- [the compound deficiency co-treated with Blood Glucose deficiency co-treated with Particulate Matter] results in increased expression of EGR2 mRNA (PMID 33729688)
- EHD3 protein results in decreased susceptibility to [the compound deficiency co-treated with Glucose deficiency] (PMID 21124846)
- [the compound deficiency co-treated with Blood Glucose deficiency co-treated with Particulate Matter] results in increased expression of EIF1A mRNA (PMID 33729688)
- [dan-shen root extract co-treated with Andrographis paniculata extract] inhibits the reaction [[the compound deficiency co-treated with Blood Glucose deficiency co-treated with Particulate Matter] results in decreased expression of EIF2AK2 mRNA] (PMID 33729688)
- [the compound deficiency co-treated with Blood Glucose deficiency co-treated with Particulate Matter] results in decreased expression of EIF2AK2 mRNA (PMID 33729688)
- 4-chlorobenzyltetrahydroberberine inhibits the reaction [the compound deficiency results in increased expression of EIF2AK3 mRNA] (PMID 22226148, 23270704)
- 4-chlorobenzyltetrahydroberberine inhibits the reaction [the compound deficiency results in increased expression of EIF2AK3 protein] (PMID 22226148, 23270704)
- acetovanillone inhibits the reaction [the compound deficiency results in increased expression of EIF2AK3 mRNA] (PMID 23270704)
- acetovanillone inhibits the reaction [the compound deficiency results in increased expression of EIF2AK3 protein] (PMID 23270704)
- Ethanol promotes the reaction [[[the compound deficiency co-treated with Blood Glucose deficiency] co-treated with [the compound co-treated with Blood Glucose]] results in increased phosphorylation of EIF2AK3 protein] (PMID 26747958)
- Hemin inhibits the reaction [[[[the compound deficiency co-treated with Blood Glucose deficiency] co-treated with [the compound co-treated with Blood Glucose]] co-treated with Ethanol] results in increased phosphorylation of EIF2AK3 protein] (PMID 26747958)
- Hemin inhibits the reaction [[[the compound deficiency co-treated with Blood Glucose deficiency] co-treated with [the compound co-treated with Blood Glucose]] results in increased phosphorylation of EIF2AK3 protein] (PMID 26747958)
- Nifedipine inhibits the reaction [the compound deficiency results in increased expression of EIF2AK3 mRNA] (PMID 22226148)
- Nifedipine inhibits the reaction [the compound deficiency results in increased expression of EIF2AK3 protein] (PMID 22226148)
- [[[the compound deficiency co-treated with Blood Glucose deficiency] co-treated with [the compound co-treated with Blood Glucose]] co-treated with Ethanol] results in increased phosphorylation of EIF2AK3 protein (PMID 26747958)
- [[the compound deficiency co-treated with Blood Glucose deficiency] co-treated with [the compound co-treated with Blood Glucose]] results in increased phosphorylation of EIF2AK3 protein (PMID 26747958)
- zinc protoporphyrin promotes the reaction [[[[the compound deficiency co-treated with Blood Glucose deficiency] co-treated with [the compound co-treated with Blood Glucose]] co-treated with Ethanol] results in increased phosphorylation of EIF2AK3 protein] (PMID 26747958)
- zinc protoporphyrin promotes the reaction [[[the compound deficiency co-treated with Blood Glucose deficiency] co-treated with [the compound co-treated with Blood Glucose]] results in increased phosphorylation of EIF2AK3 protein] (PMID 26747958)
- [the compound deficiency co-treated with Blood Glucose deficiency co-treated with Particulate Matter] results in increased expression of ELANE mRNA (PMID 33729688)
- [the compound deficiency co-treated with Blood Glucose deficiency co-treated with Particulate Matter] results in increased expression of ELAVL4 mRNA (PMID 33729688)
- [the compound deficiency co-treated with Blood Glucose deficiency co-treated with Particulate Matter] results in increased expression of EMB mRNA (PMID 33729688)
- [dan-shen root extract co-treated with Andrographis paniculata extract] inhibits the reaction [[the compound deficiency co-treated with Blood Glucose deficiency co-treated with Particulate Matter] results in decreased expression of EME1 mRNA] (PMID 33729688)
- [the compound deficiency co-treated with Blood Glucose deficiency co-treated with Particulate Matter] results in decreased expression of EME1 mRNA (PMID 33729688)
- [the compound deficiency co-treated with Blood Glucose deficiency co-treated with Particulate Matter] results in increased expression of EMP1 mRNA (PMID 33729688)
- [the compound deficiency co-treated with Blood Glucose deficiency co-treated with Particulate Matter] results in increased expression of ENO2 mRNA (PMID 33729688)
- [the compound deficiency co-treated with Blood Glucose deficiency co-treated with Particulate Matter] results in increased expression of ENPP3 mRNA (PMID 33729688)
- [the compound deficiency co-treated with Blood Glucose deficiency co-treated with Particulate Matter] results in increased expression of ENTPD7 mRNA (PMID 33729688)
- Antimycin A inhibits the reaction [the compound deficiency results in increased expression of EPAS1 protein] (PMID 18353899)
- EPAS1 mutant form inhibits the reaction [the compound deficiency results in increased expression of NTRK2 mRNA] (PMID 26095976)
- EPAS1 protein affects the susceptibility to the compound deficiency (PMID 12679337)
- myxothiazol inhibits the reaction [the compound deficiency results in increased expression of EPAS1 protein] (PMID 18353899)
- Rotenone inhibits the reaction [the compound deficiency results in increased expression of EPAS1 protein] (PMID 18353899)
- Sodium Cyanide inhibits the reaction [the compound deficiency results in increased expression of EPAS1 protein] (PMID 18353899)
- UQCRFS1 protein affects the reaction [the compound deficiency results in increased expression of EPAS1 protein] (PMID 18353899)
- [the compound deficiency co-treated with Blood Glucose deficiency co-treated with Particulate Matter] results in increased expression of EPCAM mRNA (PMID 33729688)
- [dan-shen root extract co-treated with Andrographis paniculata extract] inhibits the reaction [[the compound deficiency co-treated with Blood Glucose deficiency co-treated with Particulate Matter] results in decreased expression of EPHX1 mRNA] (PMID 33729688)
- [the compound deficiency co-treated with Blood Glucose deficiency co-treated with Particulate Matter] results in decreased expression of EPHX1 mRNA (PMID 33729688)
- [the compound deficiency co-treated with Blood Glucose deficiency co-treated with Particulate Matter] results in decreased expression of EPHX2 mRNA (PMID 33729688)
- Amphotericin B inhibits the reaction [the compound deficiency results in increased expression of EPO mRNA] (PMID 16189267)
- cyclo(Trp-Asp-Pro-Val-Leu) promotes the reaction [the compound deficiency results in increased expression of EPO mRNA] (PMID 24557580)
- Diethylstilbestrol inhibits the reaction [the compound deficiency results in increased expression of EPO mRNA] (PMID 23877121)
- Diethylstilbestrol inhibits the reaction [the compound deficiency results in increased expression of EPO protein] (PMID 23877121)
- [the compound deficiency co-treated with cobaltous chloride] results in increased expression of EPO mRNA (PMID 18331222, 19278353)
- [the compound deficiency co-treated with cobaltous chloride] results in increased expression of EPO protein (PMID 18331222, 19278353)
- [dan-shen root extract co-treated with Andrographis paniculata extract] inhibits the reaction [[the compound deficiency co-treated with Blood Glucose deficiency co-treated with Particulate Matter] results in decreased expression of EPSTI1 mRNA] (PMID 33729688)
- [the compound deficiency co-treated with Blood Glucose deficiency co-treated with Particulate Matter] results in decreased expression of EPSTI1 mRNA (PMID 33729688)
- [the compound deficiency co-treated with Blood Glucose deficiency co-treated with Particulate Matter] results in increased expression of ERCC1 mRNA (PMID 33729688)
- [the compound deficiency co-treated with Blood Glucose deficiency co-treated with Particulate Matter] results in increased expression of EREG mRNA (PMID 33729688)
- [the compound deficiency co-treated with Blood Glucose deficiency co-treated with Particulate Matter] results in increased expression of ERO1A mRNA (PMID 33729688)
- [the compound deficiency co-treated with Blood Glucose deficiency co-treated with Particulate Matter] results in increased expression of ERP27 mRNA (PMID 33729688)
- [the compound deficiency co-treated with Blood Glucose deficiency co-treated with Particulate Matter] results in increased expression of ERRFI1 mRNA (PMID 33729688)
- Estradiol affects the reaction [the compound deficiency affects the expression of ESR1 mRNA] (PMID 24333797)
- Estradiol affects the reaction [the compound deficiency affects the expression of ESR1 protein] (PMID 24333797)
- Estradiol inhibits the reaction [the compound deficiency results in decreased expression of ESR1 mRNA] (PMID 24333797)
- Genistein affects the reaction [the compound deficiency affects the expression of ESR1 mRNA] (PMID 24333797)
- Genistein affects the reaction [the compound deficiency affects the expression of ESR1 protein] (PMID 24333797)
- Genistein inhibits the reaction [the compound deficiency results in decreased expression of ESR1 mRNA] (PMID 24333797)
- [the compound deficiency co-treated with Glucose deficiency] results in increased expression of ESR1 mRNA (PMID 37606869)
- parthenocissin A analog affects the reaction [the compound deficiency affects the expression of ESR1 mRNA] (PMID 24333797)
- parthenocissin A analog affects the reaction [the compound deficiency affects the expression of ESR1 protein] (PMID 24333797)
- parthenocissin A analog affects the reaction [the compound deficiency results in decreased expression of ESR1 protein] (PMID 24333797)
- parthenocissin A analog inhibits the reaction [the compound deficiency results in decreased expression of ESR1 mRNA] (PMID 24333797)
- Resveratrol affects the reaction [the compound deficiency affects the expression of ESR1 mRNA] (PMID 24333797)
- Resveratrol affects the reaction [the compound deficiency affects the expression of ESR1 protein] (PMID 24333797)
- Resveratrol inhibits the reaction [the compound deficiency results in decreased expression of ESR1 mRNA] (PMID 24333797)
- tetrahydropalmatine inhibits the reaction [[the compound deficiency co-treated with Glucose deficiency] results in increased expression of ESR1 mRNA] (PMID 37606869)
- Estradiol affects the reaction [the compound deficiency affects the expression of ESR2 mRNA] (PMID 24333797)
- Estradiol affects the reaction [the compound deficiency affects the expression of ESR2 protein] (PMID 24333797)
- Estradiol inhibits the reaction [the compound deficiency results in decreased expression of ESR2 mRNA] (PMID 24333797)
- Estradiol inhibits the reaction [the compound deficiency results in decreased expression of ESR2 protein] (PMID 24333797)
- Genistein affects the reaction [the compound deficiency affects the expression of ESR2 mRNA] (PMID 24333797)
- Genistein affects the reaction [the compound deficiency affects the expression of ESR2 protein] (PMID 24333797)
- Genistein inhibits the reaction [the compound deficiency results in decreased expression of ESR2 mRNA] (PMID 24333797)
- Genistein inhibits the reaction [the compound deficiency results in decreased expression of ESR2 protein] (PMID 24333797)
- parthenocissin A analog affects the reaction [the compound deficiency affects the expression of ESR2 mRNA] (PMID 24333797)
- parthenocissin A analog affects the reaction [the compound deficiency affects the expression of ESR2 protein] (PMID 24333797)
- parthenocissin A analog inhibits the reaction [the compound deficiency results in decreased expression of ESR2 mRNA] (PMID 24333797)
- parthenocissin A analog inhibits the reaction [the compound deficiency results in decreased expression of ESR2 protein] (PMID 24333797)
- Resveratrol affects the reaction [the compound deficiency affects the expression of ESR2 mRNA] (PMID 24333797)
- Resveratrol affects the reaction [the compound deficiency affects the expression of ESR2 protein] (PMID 24333797)
- Resveratrol inhibits the reaction [the compound deficiency results in decreased expression of ESR2 mRNA] (PMID 24333797)
- Resveratrol inhibits the reaction [the compound deficiency results in decreased expression of ESR2 protein] (PMID 24333797)
- [the compound deficiency co-treated with Blood Glucose deficiency co-treated with Particulate Matter] results in increased expression of ESYT2 mRNA (PMID 33729688)
- [the compound deficiency co-treated with Blood Glucose deficiency co-treated with Particulate Matter] results in decreased expression of F10 mRNA (PMID 33729688)
- [the compound deficiency co-treated with Blood Glucose deficiency co-treated with Particulate Matter] results in increased expression of F13A1 mRNA (PMID 33729688)
- [the compound deficiency co-treated with Blood Glucose deficiency co-treated with Particulate Matter] results in increased expression of F2RL2 mRNA (PMID 33729688)
- [the compound deficiency co-treated with Blood Glucose deficiency co-treated with Particulate Matter] results in increased expression of FAM105A mRNA (PMID 33729688)
- [dan-shen root extract co-treated with Andrographis paniculata extract] inhibits the reaction [[the compound deficiency co-treated with Blood Glucose deficiency co-treated with Particulate Matter] results in decreased expression of FAM111A mRNA] (PMID 33729688)
- [the compound deficiency co-treated with Blood Glucose deficiency co-treated with Particulate Matter] results in decreased expression of FAM111A mRNA (PMID 33729688)
- [the compound deficiency co-treated with Blood Glucose deficiency co-treated with Particulate Matter] results in increased expression of FAM129B mRNA (PMID 33729688)
- [the compound deficiency co-treated with Blood Glucose deficiency co-treated with Particulate Matter] results in increased expression of FAM167A mRNA (PMID 33729688)
- [the compound deficiency co-treated with Blood Glucose deficiency co-treated with Particulate Matter] results in decreased expression of FAM184B mRNA (PMID 33729688)
- [the compound deficiency co-treated with Blood Glucose deficiency co-treated with Particulate Matter] results in decreased expression of FAM81A mRNA (PMID 33729688)
- [the compound deficiency co-treated with Blood Glucose deficiency co-treated with Particulate Matter] results in decreased expression of FBLN1 mRNA (PMID 33729688)
- [the compound deficiency co-treated with Blood Glucose deficiency co-treated with Particulate Matter] results in decreased expression of FBXO32 mRNA (PMID 33729688)
- [dan-shen root extract co-treated with Andrographis paniculata extract] inhibits the reaction [[the compound deficiency co-treated with Blood Glucose deficiency co-treated with Particulate Matter] results in decreased expression of FBXO39 mRNA] (PMID 33729688)
- [the compound deficiency co-treated with Blood Glucose deficiency co-treated with Particulate Matter] results in decreased expression of FBXO39 mRNA (PMID 33729688)
- [dan-shen root extract co-treated with Andrographis paniculata extract] inhibits the reaction [[the compound deficiency co-treated with Blood Glucose deficiency co-treated with Particulate Matter] results in decreased expression of FBXW10 mRNA] (PMID 33729688)
- [the compound deficiency co-treated with Blood Glucose deficiency co-treated with Particulate Matter] results in decreased expression of FBXW10 mRNA (PMID 33729688)
- [the compound deficiency co-treated with Blood Glucose deficiency co-treated with Particulate Matter] results in increased expression of FCAR mRNA (PMID 33729688)
- [the compound deficiency co-treated with Blood Glucose deficiency co-treated with Particulate Matter] results in increased expression of FCGR2B mRNA (PMID 33729688)
- [dan-shen root extract co-treated with Andrographis paniculata extract] inhibits the reaction [[the compound deficiency co-treated with Blood Glucose deficiency co-treated with Particulate Matter] results in decreased expression of FCGR3A mRNA] (PMID 33729688)
- [the compound deficiency co-treated with Blood Glucose deficiency co-treated with Particulate Matter] results in decreased expression of FCGR3A mRNA (PMID 33729688)
- [dan-shen root extract co-treated with Andrographis paniculata extract] inhibits the reaction [[the compound deficiency co-treated with Blood Glucose deficiency co-treated with Particulate Matter] results in decreased expression of FCRL2 mRNA] (PMID 33729688)
- [the compound deficiency co-treated with Blood Glucose deficiency co-treated with Particulate Matter] results in decreased expression of FCRL2 mRNA (PMID 33729688)
- [the compound deficiency co-treated with Blood Glucose deficiency co-treated with Particulate Matter] results in increased expression of FERMT3 mRNA (PMID 33729688)
- [the compound deficiency co-treated with Blood Glucose deficiency co-treated with Particulate Matter] results in increased expression of FETUB mRNA (PMID 33729688)
- [the compound deficiency co-treated with Blood Glucose deficiency co-treated with Particulate Matter] results in increased expression of FFAR2 mRNA (PMID 33729688)
- [the compound deficiency co-treated with Blood Glucose deficiency co-treated with Particulate Matter] results in increased expression of FGD3 mRNA (PMID 33729688)
- [the compound deficiency co-treated with Blood Glucose deficiency co-treated with Particulate Matter] results in decreased expression of FGF11 mRNA (PMID 33729688)
- [the compound deficiency co-treated with Blood Glucose deficiency co-treated with Particulate Matter] results in decreased expression of FGF12 mRNA (PMID 33729688)
- the compound inhibits the reaction [Paraquat results in increased expression of FGF2 mRNA] (PMID 26722498)
- [the compound deficiency co-treated with Blood Glucose deficiency co-treated with Particulate Matter] results in increased expression of FGF23 mRNA (PMID 33729688)
- [the compound deficiency co-treated with Blood Glucose deficiency co-treated with Particulate Matter] results in increased expression of FGL2 mRNA (PMID 33729688)
- [the compound deficiency co-treated with Blood Glucose deficiency co-treated with Particulate Matter] results in increased expression of FGR mRNA (PMID 33729688)
- [the compound deficiency co-treated with Blood Glucose deficiency co-treated with Particulate Matter] results in increased expression of FHAD1 mRNA (PMID 33729688)
- [the compound deficiency co-treated with Blood Glucose deficiency co-treated with Particulate Matter] results in increased expression of FHL1 mRNA (PMID 33729688)
- [the compound deficiency co-treated with Blood Glucose deficiency co-treated with Particulate Matter] results in decreased expression of FHOD3 mRNA (PMID 33729688)
- Ru 360 inhibits the reaction [the compound deficiency results in increased expression of FIS1 protein] (PMID 25911325)

Compound: Oxygen (MeSH D010100)
